Enhanced PI3K/Akt signaling pathway in cancer etiology and hypothesized sites of intervention by steroidal saponins (SSs)
Modulation of the PI3K/Akt signaling pathway by steroidal saponins: therapeutic implications in cancer. Mohammad Bagher Majnooni, et al. Front Pharmacol. 2026 Apr 29;17(NA). PMC13168110, F1

Enhanced PI3K/Akt signaling pathway in cancer etiology and hypothesized sites of intervention by steroidal saponins (SSs). The figure depicts key molecular components and processes regulated by Akt, including phosphorylation of BAD and FOXO transcription factors, which promote cell survival and proliferation through mTORC1-directed protein synthesis. Dashed arrows indicate putative inhibitory actions of SSs at specific nodes of the pathway, including upstream modulation of receptor tyrosine kinases (RTKs) and suppression of Akt phosphorylation. Akt: Protein Kinase B, Alpelisib: PI3K Inhibitor, EMT: Epithelial-Mesenchymal Transition, Everolimus: mTOR Inhibitor, LINC00470: Long Intergenic Non-Coding RNA 00470, MTHFD2: Methylenetetrahydrofolate Dehydrogenase 2, mTORC1: Mechanistic Target of Rapamycin Complex 1, mTORC2: Mechanistic Target of Rapamycin Complex 2, PI3K: Phosphatidylinositol 3-Kinase (Class I), PIP2: Phosphatidylinositol 4,5-bisphosphate, PIP3: Phosphatidylinositol 3,4,5-trisphosphate, PTEN: Phosphatase and Tensin Homolog (Tumor Suppressor), RTKs: Receptor Tyrosine Kinases, TGCT: Testicular Germ Cell Tumor, VEGF: Vascular Endothelial Growth Factor

Possible Homo sapiens genes, matched automatically to the figure's text: PTEN, LINC00470, MTHFD2
